EC 3.4.24.61: nardilysin (BRENDA) (part 1 of 3)
Reaction: hydrolysis of polypeptides, preferably at -Xaa-/-Arg-Lys-, and less commonly at -Arg-/-Arg-Xaa-, in which Xaa is not Arg or Lys
Class: Hydrolases > Acting on peptide bonds (peptidases) > Metalloendopeptidases
Synonyms: More, N-Arginine dibasic convertase, NRD-convertase, NRD convertase, N-arginine dibasic (NRD) convertase, nardilysin (V8), miniglucagon-generating endopeptidase, MGE, NRDc, nardilysin, nardilysin convertase, hNRDc1, Nrd1, Nrd1 and NRDc

Protein:
- Rattus norvegicus, Mus musculus, Homo sapiens [Gluschankof 1987, Pierotti 1994, Cohen 1988, Chow 2000, Ma 2005, Chow 2005, Fontes 2005, Stricker 2006, Hiraoka 2008, Bernstein 2007, Bernstein 2009, Korovkina 2009, Ohno 2009, Kessler 2011, Borrmann 2011a, Borrmann 2011b]
- male Wistar; Rattus norvegicus [Chesneau 1994, Gomez 1985, Cohen 1995]
- mouse; Mus musculus [Ma 2002, Chow 2003]
- rat; Rattus norvegicus [Foulon 1997, Csuhai 1999]
- NRDC (O43847); Homo sapiens [Nishi 2006, Li 2012, Bernstein 2013, Kanda 2012, Chen 2019, Kanda 2018]
- NRDC (O43847) (patients with intrahepatic cholangiocarcinoma); Homo sapiens [Yoh 2019]
- Nrdc (Q8BHG1); Mus musculus [Hiraoka 2014, Ohno 2014, BRENDA reference 752627, Nishi 2016, Ikuta 2019, Kanda 2018, Kimura 2017]

Natural substrates and products:
- NRDc interacts with the NCoR/SMRT corepressor complex; Homo sapiens [Li 2012]
- NRDc is identifiend as a H3K4me2-binding protein. The H3K4me2-binding activity resides in the N-terminal region of NRDc; Homo sapiens [Li 2012]
- expression of nardilysin synergistically enhances TNF-alpha-converting enzyme-induced TNF-alpha ectodomain-shedding via activation of ADAM proteases ADAM9 and ADAM10, activation is independent of protein kinase C, overview; Homo sapiens [Hiraoka 2008]
- nardilysin enhances ectodomain shedding of neuregulin1, NRG1, a master regulator of myelination in the peripheral nervous system; Mus musculus [Ohno 2009]
- physiological substrates of nardilysin have yet to be identified; Mus musculus [Chow 2003]
- the enzyme interacts with the brain-specific protein p42IP4/centaurin-alpha1, the interactionis regulated by phosphatidylinositol 3,4,5-triphosphate and inositol-1,3,4,5-tetrakisphophate, nardilysin might play a role in brain development, overview; Homo sapiens [Bernstein 2007]
- tubulin enhances the binding of NRD to functionally p42IP4; Homo sapiens [Borrmann 2011a]
- alpha-neoendorphin + H2O -> ?; Homo sapiens [Bernstein 2013]
- amyloid precursor protein + H2O -> ? (the enzyme enhances alpha-cleavage of amyloid precursor protein, which results in the decreased generation of amyloid beta in vitro); Mus musculus [Ohno 2014]
- dynorphin A + H2O -> ?; Homo sapiens [Bernstein 2013]
- Glucagon + H2O -> ?; Homo sapiens [Bernstein 2013]
- heparin-binding epidermal growth factor-like growth factor + H2O -> ? (substrate is synthesized as a transmembrane protein. Enzyme enhances ectodomain shedding of substrate in coperation with tumor necrosis factor-alpha-converting enzyme. Metalloendopeptidase activity of enzyme is not required for enhancement of shedding); Homo sapiens [Nishi 2006]
- malate dehydrogenase + H2O -> ?; Homo sapiens [Bernstein 2013]
- PGC-1alpha + H2O -> ? (nardilysin and PGC-1alpha interact and colocalize at the uncoupling protein 1 enhancer, where the enzyme represses PGC-1alpha activity); Mus musculus [Hiraoka 2014]
- pro-tumour necrosis factor-alpha + H2O -> ?; Homo sapiens [Kanda 2012]
- somatostatin-28 + H2O -> ?; Homo sapiens [Bernstein 2013]
- tumor necrosis factor-alpha + H2O -> ?; Homo sapiens [Bernstein 2013]

Substrates and products:
- [Tyr18]-pro-oxytocin/neurophysin-(1-18)-NH2, Pro-Glu-D-Arg-Lys-Tyr-NH2, Pro-Glu-Arg-D-Lys-Tyr-NH2; Rattus norvegicus [Gluschankof 1987]
- [Tyr20]-somatostatin-28-(13-20)-NH2, dynorphin A-(1-7), [Ala17]-somatostatin-(6-19)-NH2, prosomatostatin-(56-68)-NH2, the Lys-Arg-doublet in preproenkephalin-(128-140) or pro-oxytocin/neurophysin-(1-20); Rattus norvegicus [Chesneau 1994, Cohen 1995]
- cleavage efficiency is higher for the larger substrates; Rattus norvegicus [Chesneau 1994]
- cleavage occurs selectively at amino-terminal side of an Arg-residue in dibasic stretches; Rattus norvegicus [Chesneau 1994, Pierotti 1994, Cohen 1995]
- independent of the nature of the basic doublet of the peptide; Rattus norvegicus [Chesneau 1994]
- nardilysin can generate both N termini and C termini of CTL epitopes; Homo sapiens [Kessler 2011]
- no aminopeptidase or carboxypeptidase activity; Rattus norvegicus [Chesneau 1994]
- no cleavage of single Arg-Xaa site; Rattus norvegicus [Chesneau 1994]
- no substrates are dodecapeptide fragment of corticotropin-releasing factor (i.e. Ala-Tyr-Ser-Asn-Arg-Lys-Leu-Leu-Asp-Ile-Ala-NH2); Rattus norvegicus [Gomez 1985]
- strict specificity depending upon sequence around Arg-Lys-pair; Rattus norvegicus [Gomez 1985]
- the metalloendopeptidase cleaves N-terminal Arg or Lys residues of peptides; Homo sapiens [Bernstein 2007]
- utilization of series of fluorogenic peptides containing the sequence 2-aminobenzoyl-GGX1X2RKX3GQ-ethylenediamine-2,4-dinitrophenyl. Residues at positions X1, X2, and X3 are varied to study effects at the P3, P2, and P29 positions, respectively; Rattus norvegicus [Chow 2000]
- 2-aminobenzoyl-GFSPFRSSRQ-ED(2,4-dinitrophenyl) + H2O -> ?; Mus musculus [Chow 2003]
- 2-aminobenzoyl-GGALRKVGQ-ethylenediamine-2,4-dinitrophenyl + H2O -> 2-aminobenzoyl-GGA + LRKVGQ-ethylenediamine-2,4-dinitrophenyl (percentage cleaved 24% at AL and 76% at RK); Rattus norvegicus [Chow 2000]
- 2-aminobenzoyl-GGALRKVGQ-ethylenediamine-2,4-dinitrophenyl + H2O -> 2-aminobenzoyl-GGALR + KVGQ-ethylenediamine-2,4-dinitrophenyl (percentage cleaved 24% at AL and 76% at RK); Rattus norvegicus [Chow 2000]
- 2-aminobenzoyl-GGFARKVGQ-ethylenediamine-2,4-dinitrophenyl + H2O -> 2-aminobenzoyl-GGFA + RKVGQ-ethylenediamine-2,4-dinitrophenyl (percentage cleaved 65% at AR and 35% at RK); Rattus norvegicus [Chow 2000]
- 2-aminobenzoyl-GGFARKVGQ-ethylenediamine-2,4-dinitrophenyl + H2O -> 2-aminobenzoyl-GGFAR + KVGQ-ethylenediamine-2,4-dinitrophenyl (percentage cleaved 65% at AR and 35% at RK); Rattus norvegicus [Chow 2000]
- 2-aminobenzoyl-GGFFRKVGQ-ethylenediamine-2,4-dinitrophenyl + H2O -> 2-aminobenzoyl-GGFF + RKVGQ-ethylenediamine-2,4-dinitrophenyl (percentage cleaved 100% at FR); Rattus norvegicus [Chow 2000]
- 2-aminobenzoyl-GGFHRKVGQ-ethylenediamine-2,4-dinitrophenyl + H2O -> 2-aminobenzoyl-GGFH + RKVGQ-ethylenediamine-2,4-dinitrophenyl (percentage cleaved 100% at HR); Rattus norvegicus [Chow 2000]
- 2-aminobenzoyl-GGFIKKVGQ-ethylenediamine-2,4-dinitrophenyl + H2O -> 2-aminobenzoyl-GGFIK + KVGQ-ethylenediamine-2,4-dinitrophenyl (percentage cleaved 0% at IK and 100% at KK); Rattus norvegicus [Chow 2000]
- 2-aminobenzoyl-GGFIKRVGQ-ethylenediamine-2,4-dinitrophenyl + H2O -> 2-aminobenzoyl-GGFIK + RVGQ-ethylenediamine-2,4-dinitrophenyl (percentage cleaved 0% at IK and 100% at KR); Rattus norvegicus [Chow 2000]
- 2-aminobenzoyl-GGFIRKVGQ-ethylenediamine-2,4-dinitrophenyl + H2O -> 2-aminobenzoyl-GGFIR + KVGQ-ethylenediamine-2,4-dinitrophenyl (percentage cleaved 0% at IR and 100% at RK); Rattus norvegicus [Chow 2000]
- 2-aminobenzoyl-GGFIRKVGQ-ethylenediamine-2,4-dinitrophenyl + H2O -> 2-aminobenzoyl-GGFIR + KVGQ-ethylenediamine-2,4-dinitrophenyl (percentage cleaved 100% at RK); Rattus norvegicus [Chow 2000]
- 2-aminobenzoyl-GGFIRRVGQ-ethylenediamine-2,4-dinitrophenyl + H2O -> 2-aminobenzoyl-GGFIR + RVGQ-ethylenediamine-2,4-dinitrophenyl (percentage cleaved 0% at IR and 100% at RR); Rattus norvegicus [Chow 2000]
- 2-aminobenzoyl-GGFIRRVGQ-N-(2,4-dinitrophenyl)ethylenediamine + H2O -> ?; Mus musculus [Chow 2003]
- 2-aminobenzoyl-GGFLKKVGQ-ethylenediamine-2,4-dinitrophenyl + H2O -> 2-aminobenzoyl-GGFL + KKVGQ-ethylenediamine-2,4-dinitrophenyl (percentage cleaved 5% at LL and 95% at KK); Rattus norvegicus [Chow 2000]
- 2-aminobenzoyl-GGFLKKVGQ-ethylenediamine-2,4-dinitrophenyl + H2O -> 2-aminobenzoyl-GGFLK + KVGQ-ethylenediamine-2,4-dinitrophenyl (percentage cleaved 5% at LL and 95% at KK); Rattus norvegicus [Chow 2000]
- 2-aminobenzoyl-GGFLKRVGQ-ethylenediamine-2,4-dinitrophenyl + H2O -> 2-aminobenzoyl-GGFL + KRVGQ-ethylenediamine-2,4-dinitrophenyl (percentage cleaved 1% at LK and 99% at KR); Rattus norvegicus [Chow 2000]
- 2-aminobenzoyl-GGFLKRVGQ-ethylenediamine-2,4-dinitrophenyl + H2O -> 2-aminobenzoyl-GGFLK + RVGQ-ethylenediamine-2,4-dinitrophenyl (percentage cleaved 1% at LK and 99% at KR); Rattus norvegicus [Chow 2000]
- 2-aminobenzoyl-GGFLRKAGQ-ethylenediamine-2,4-dinitrophenyl + H2O -> 2-aminobenzoyl-GGFLR + KAGQ-ethylenediamine-2,4-dinitrophenyl (percentage cleaved 25% at KA and 75% at RK); Rattus norvegicus [Chow 2000]
- 2-aminobenzoyl-GGFLRKAGQ-ethylenediamine-2,4-dinitrophenyl + H2O -> 2-aminobenzoyl-GGFLRK + AGQ-ethylenediamine-2,4-dinitrophenyl (percentage cleaved 25% at KA and 75% at RK); Rattus norvegicus [Chow 2000]
- 2-aminobenzoyl-GGFLRKDGQ-ethylenediamine-2,4-dinitrophenyl + H2O -> 2-aminobenzoyl-GGFLR + KDGQ-ethylenediamine-2,4-dinitrophenyl (percentage cleaved 23% at KD and 77% at RK); Rattus norvegicus [Chow 2000]
- 2-aminobenzoyl-GGFLRKDGQ-ethylenediamine-2,4-dinitrophenyl + H2O -> 2-aminobenzoyl-GGFLRK + DGQ-ethylenediamine-2,4-dinitrophenyl (percentage cleaved 23% at KD and 77% at RK); Rattus norvegicus [Chow 2000]
- 2-aminobenzoyl-GGFLRKFGQ-ethylenediamine-2,4-dinitrophenyl + H2O -> 2-aminobenzoyl-GGFLR + KFGQ-ethylenediamine-2,4-dinitrophenyl (percentage cleaved 17% at KF and 83% at RK); Rattus norvegicus [Chow 2000]
- 2-aminobenzoyl-GGFLRKFGQ-ethylenediamine-2,4-dinitrophenyl + H2O -> 2-aminobenzoyl-GGFLRK + FGQ-ethylenediamine-2,4-dinitrophenyl (percentage cleaved 17% at KF and 83% at RK); Rattus norvegicus [Chow 2000]
- 2-aminobenzoyl-GGFLRKHGQ-ethylenediamine-2,4-dinitrophenyl + H2O -> 2-aminobenzoyl-GGFLR + KHGQ-ethylenediamine-2,4-dinitrophenyl (percentage cleaved 10% at KH and 90% at RK); Rattus norvegicus [Chow 2000]
- 2-aminobenzoyl-GGFLRKHGQ-ethylenediamine-2,4-dinitrophenyl + H2O -> 2-aminobenzoyl-GGFLRK + HGQ-ethylenediamine-2,4-dinitrophenyl (percentage cleaved 10% at KH and 90% at RK); Rattus norvegicus [Chow 2000]
- 2-aminobenzoyl-GGFLRKIGQ-ethylenediamine-2,4-dinitrophenyl + H2O -> 2-aminobenzoyl-GGFLR + KIGQ-ethylenediamine-2,4-dinitrophenyl (percentage cleaved 19% at KI and 81% at RK); Rattus norvegicus [Chow 2000]
- 2-aminobenzoyl-GGFLRKIGQ-ethylenediamine-2,4-dinitrophenyl + H2O -> 2-aminobenzoyl-GGFLRK + IGQ-ethylenediamine-2,4-dinitrophenyl (percentage cleaved 19% at KI and 81% at RK); Rattus norvegicus [Chow 2000]
- 2-aminobenzoyl-GGFLRKLGQ-ethylenediamine-2,4-dinitrophenyl + H2O -> 2-aminobenzoyl-GGFLR + KLGQ-ethylenediamine-2,4-dinitrophenyl (percentage cleaved 26% at KL and 74% at RK); Rattus norvegicus [Chow 2000]
- 2-aminobenzoyl-GGFLRKLGQ-ethylenediamine-2,4-dinitrophenyl + H2O -> 2-aminobenzoyl-GGFLRK + LGQ-ethylenediamine-2,4-dinitrophenyl (percentage cleaved 26% at KL and 74% at RK); Rattus norvegicus [Chow 2000]
- 2-aminobenzoyl-GGFLRKMGQ-ethylenediamine-2,4-dinitrophenyl + H2O -> 2-aminobenzoyl-GGFLR + KMGQ-ethylenediamine-2,4-dinitrophenyl (percentage cleaved 14% at KM and 86% at RK); Rattus norvegicus [Chow 2000]
- 2-aminobenzoyl-GGFLRKMGQ-ethylenediamine-2,4-dinitrophenyl + H2O -> 2-aminobenzoyl-GGFLRK + MGQ-ethylenediamine-2,4-dinitrophenyl (percentage cleaved 14% at KM and 86% at RK); Rattus norvegicus [Chow 2000]
- 2-aminobenzoyl-GGFLRKNGQ-ethylenediamine-2,4-dinitrophenyl + H2O -> 2-aminobenzoyl-GGFLR + KNGQ-ethylenediamine-2,4-dinitrophenyl (percentage cleaved 24% at KN and 76% at RK); Rattus norvegicus [Chow 2000]
- 2-aminobenzoyl-GGFLRKNGQ-ethylenediamine-2,4-dinitrophenyl + H2O -> 2-aminobenzoyl-GGFLRK + NGQ-ethylenediamine-2,4-dinitrophenyl (percentage cleaved 24% at KN and 76% at RK); Rattus norvegicus [Chow 2000]
- 2-aminobenzoyl-GGFLRKSGQ-ethylenediamine-2,4-dinitrophenyl + H2O -> 2-aminobenzoyl-GGFLR + KSGQ-ethylenediamine-2,4-dinitrophenyl (percentage cleaved 25% at KS and 75% at RK); Rattus norvegicus [Chow 2000]
- 2-aminobenzoyl-GGFLRKSGQ-ethylenediamine-2,4-dinitrophenyl + H2O -> 2-aminobenzoyl-GGFLRK + SGQ-ethylenediamine-2,4-dinitrophenyl (percentage cleaved 25% at KS and 75% at RK); Rattus norvegicus [Chow 2000]
- 2-aminobenzoyl-GGFLRKVGQ-(N-2,4-dinitrophenyl)ethylenediamine + H2O -> 2-aminobenzoyl-GGFL + RKVGQ-(N-2,4-dinitrophenyl)ethylenediamine (percentage cleaved 23% at LR and 77% at RK); Rattus norvegicus [Chow 2000]
- 2-aminobenzoyl-GGFLRKVGQ-ethylenediamine-2,4-dinitrophenyl + H2O -> 2-aminobenzoyl-GGF + LRKVGQ-ethylenediamine-2,4-dinitrophenyl (percentage cleaved 23% at FL and 77% at RK); Rattus norvegicus [Chow 2000]
- 2-aminobenzoyl-GGFLRKVGQ-ethylenediamine-2,4-dinitrophenyl + H2O -> 2-aminobenzoyl-GGFL + RKVGQ-ethylenediamine-2,4-dinitrophenyl (percentage cleaved 23% at LR and 77% at RK); Rattus norvegicus [Chow 2000]
- 2-aminobenzoyl-GGFLRKVGQ-ethylenediamine-2,4-dinitrophenyl + H2O -> 2-aminobenzoyl-GGFLR + KVGQ-ethylenediamine-2,4-dinitrophenyl (percentage cleaved 23% at FL and 77% at RK); Rattus norvegicus [Chow 2000]
- 2-aminobenzoyl-GGFLRKVGQ-ethylenediamine-2,4-dinitrophenyl + H2O -> 2-aminobenzoyl-GGFLR + KVGQ-ethylenediamine-2,4-dinitrophenyl (percentage cleaved 23% at KV and 77% at RK); Rattus norvegicus [Chow 2000]
- 2-aminobenzoyl-GGFLRKVGQ-ethylenediamine-2,4-dinitrophenyl + H2O -> 2-aminobenzoyl-GGFLR + KVGQ-ethylenediamine-2,4-dinitrophenyl (percentage cleaved 23% at LR and 77% at RK); Rattus norvegicus [Chow 2000]
- 2-aminobenzoyl-GGFLRKVGQ-ethylenediamine-2,4-dinitrophenyl + H2O -> 2-aminobenzoyl-GGFLRK + VGQ-ethylenediamine-2,4-dinitrophenyl (percentage cleaved 23% at KV and 77% at RK); Rattus norvegicus [Chow 2000]
- 2-aminobenzoyl-GGFLRKWGQ-ethylenediamine-2,4-dinitrophenyl + H2O -> 2-aminobenzoyl-GGFLR + KWGQ-ethylenediamine-2,4-dinitrophenyl (percentage cleaved 13% at KW and 87% at RK); Rattus norvegicus [Chow 2000]
- 2-aminobenzoyl-GGFLRKWGQ-ethylenediamine-2,4-dinitrophenyl + H2O -> 2-aminobenzoyl-GGFLRK + WGQ-ethylenediamine-2,4-dinitrophenyl (percentage cleaved 13% at KW and 87% at RK); Rattus norvegicus [Chow 2000]
- 2-aminobenzoyl-GGFLRRVGQ-ethylenediamine-2,4-dinitrophenyl + H2O -> 2-aminobenzoyl-GGFL + RRVGQ-ethylenediamine-2,4-dinitrophenyl (percentage cleaved 7% at LR and 93% at RR); Rattus norvegicus [Chow 2000]
- 2-aminobenzoyl-GGFLRRVGQ-ethylenediamine-2,4-dinitrophenyl + H2O -> 2-aminobenzoyl-GGFLR + RVGQ-ethylenediamine-2,4-dinitrophenyl (percentage cleaved 7% at LR and 93% at RR); Rattus norvegicus [Chow 2000]
- 2-aminobenzoyl-GGFLRRVGQ-N[2,4-dinitrophenyl]-ethylenediamine + H2O -> ?; Rattus norvegicus [Csuhai 1999]
- 2-aminobenzoyl-GGFMRKVGQ-ethylenediamine-2,4-dinitrophenyl + H2O -> 2-aminobenzoyl-GGFM + RKVGQ-ethylenediamine-2,4-dinitrophenyl (percentage cleaved 29% at MR and 71% at RK); Rattus norvegicus [Chow 2000]
- 2-aminobenzoyl-GGFMRKVGQ-ethylenediamine-2,4-dinitrophenyl + H2O -> 2-aminobenzoyl-GGFMR + KVGQ-ethylenediamine-2,4-dinitrophenyl (percentage cleaved 29% at MR and 71% at RK); Rattus norvegicus [Chow 2000]
- 2-aminobenzoyl-GGFNRKVGQ-ethylenediamine-2,4-dinitrophenyl + H2O -> 2-aminobenzoyl-GGFN + RKVGQ-ethylenediamine-2,4-dinitrophenyl (percentage cleaved 100% at NR); Rattus norvegicus [Chow 2000]
- 2-aminobenzoyl-GGFSRKVGQ-ethylenediamine-2,4-dinitrophenyl + H2O -> 2-aminobenzoyl-GGFS + RKVGQ-ethylenediamine-2,4-dinitrophenyl (percentage cleaved 76% at SR and 24% at RK); Rattus norvegicus [Chow 2000]
- 2-aminobenzoyl-GGFSRKVGQ-ethylenediamine-2,4-dinitrophenyl + H2O -> 2-aminobenzoyl-GGFSR + KVGQ-ethylenediamine-2,4-dinitrophenyl (percentage cleaved 76% at SR and 24% at RK); Rattus norvegicus [Chow 2000]
- 2-aminobenzoyl-GGFVRKVGQ-ethylenediamine-2,4-dinitrophenyl + H2O -> 2-aminobenzoyl-GGFVR + KVGQ-ethylenediamine-2,4-dinitrophenyl (percentage cleaved 100% at RK); Rattus norvegicus [Chow 2000]
- 2-aminobenzoyl-GGFWRKVGQ-ethylenediamine-2,4-dinitrophenyl + H2O -> 2-aminobenzoyl-GGFW + RKVGQ-ethylenediamine-2,4-dinitrophenyl (percentage cleaved 100% at WR); Rattus norvegicus [Chow 2000]
- 2-aminobenzoyl-GGFYKKVGQ-ethylenediamine-2,4-dinitrophenyl + H2O -> 2-aminobenzoyl-GGFYKKVGQ-ethylenediamine-2,4-dinitrophenyl (percentage cleaved 100% at YK and 0% at KK); Rattus norvegicus [Chow 2000]
- 2-aminobenzoyl-GGFYKRVGQ-ethylenediamine-2,4-dinitrophenyl + H2O -> 2-aminobenzoyl-GGFY + KRVGQ-ethylenediamine-2,4-dinitrophenyl (percentage cleaved 64% at YK and 36% at KR); Rattus norvegicus [Chow 2000]
- 2-aminobenzoyl-GGFYKRVGQ-ethylenediamine-2,4-dinitrophenyl + H2O -> 2-aminobenzoyl-GGFYK + RVGQ-ethylenediamine-2,4-dinitrophenyl (percentage cleaved 64% at YK and 36% at KR); Rattus norvegicus [Chow 2000]
- 2-aminobenzoyl-GGFYRKVGQ-ethylenediamine-2,4-dinitrophenyl + H2O -> 2-aminobenzoyl-GGFY + RKVGQ-ethylenediamine-2,4-dinitrophenyl (percentage cleaved 100% at YR); Rattus norvegicus [Chow 2000]
- 2-aminobenzoyl-GGFYRKVGQ-ethylenediamine-2,4-dinitrophenyl + H2O -> 2-aminobenzoyl-GGFY + RKVGQ-ethylenediamine-2,4-dinitrophenyl (percentage cleaved 100% at YR and 0% at RK); Rattus norvegicus [Chow 2000]
- 2-aminobenzoyl-GGFYRRVGQ-ethylenediamine-2,4-dinitrophenyl + H2O -> 2-aminobenzoyl-GGFY + RRVGQ-ethylenediamine-2,4-dinitrophenyl (percentage cleaved 65% at YR and 35% at RR); Rattus norvegicus [Chow 2000]
- 2-aminobenzoyl-GGFYRRVGQ-ethylenediamine-2,4-dinitrophenyl + H2O -> 2-aminobenzoyl-GGFYR + RVGQ-ethylenediamine-2,4-dinitrophenyl (percentage cleaved 65% at YR and 35% at RR); Rattus norvegicus [Chow 2000]
- 2-aminobenzoyl-GGHLRKVGQ-ethylenediamine-2,4-dinitrophenyl + H2O -> 2-aminobenzoyl-GGH + LRKVGQ-ethylenediamine-2,4-dinitrophenyl (percentage cleaved 26% at HL and 74% at RK); Rattus norvegicus [Chow 2000]
- 2-aminobenzoyl-GGHLRKVGQ-ethylenediamine-2,4-dinitrophenyl + H2O -> 2-aminobenzoyl-GGHLR + KVGQ-ethylenediamine-2,4-dinitrophenyl (percentage cleaved 26% at HL and 74% at RK); Rattus norvegicus [Chow 2000]
- 2-aminobenzoyl-GGILRKVGQ-ethylenediamine-2,4-dinitrophenyl + H2O -> 2-aminobenzoyl-GGI + LRKVGQ-ethylenediamine-2,4-dinitrophenyl (percentage cleaved 56% at IL and 44% at RK); Rattus norvegicus [Chow 2000]
- 2-aminobenzoyl-GGILRKVGQ-ethylenediamine-2,4-dinitrophenyl + H2O -> 2-aminobenzoyl-GGILR + KVGQ-ethylenediamine-2,4-dinitrophenyl (percentage cleaved 56% at IL and 44% at RK); Rattus norvegicus [Chow 2000]
- 2-aminobenzoyl-GGLLRKVGQ-ethylenediamine-2,4-dinitrophenyl + H2O -> 2-aminobenzoyl-GGL + LRKVGQ-ethylenediamine-2,4-dinitrophenyl (percentage cleaved 73% at LL and 27% at RK); Rattus norvegicus [Chow 2000]
- 2-aminobenzoyl-GGLLRKVGQ-ethylenediamine-2,4-dinitrophenyl + H2O -> 2-aminobenzoyl-GGLLR + KVGQ-ethylenediamine-2,4-dinitrophenyl (percentage cleaved 73% at LL and 27% at RK); Rattus norvegicus [Chow 2000]
- 2-aminobenzoyl-GGMLRKVGQ-ethylenediamine-2,4-dinitrophenyl + H2O -> 2-aminobenzoyl-GGM + LRKVGQ-ethylenediamine-2,4-dinitrophenyl (percentage cleaved 81% at ML and 19% at RK); Rattus norvegicus [Chow 2000]
- 2-aminobenzoyl-GGMLRKVGQ-ethylenediamine-2,4-dinitrophenyl + H2O -> 2-aminobenzoyl-GGMLR + KVGQ-ethylenediamine-2,4-dinitrophenyl (percentage cleaved 81% at ML and 19% at RK); Rattus norvegicus [Chow 2000]
- 2-aminobenzoyl-GGNLRKVGQ-ethylenediamine-2,4-dinitrophenyl + H2O -> 2-aminobenzoyl-GGN + LRKVGQ-ethylenediamine-2,4-dinitrophenyl (percentage cleaved 23% at NL and 77% at RK); Rattus norvegicus [Chow 2000]
- 2-aminobenzoyl-GGNLRKVGQ-ethylenediamine-2,4-dinitrophenyl + H2O -> 2-aminobenzoyl-GGNLR + KVGQ-ethylenediamine-2,4-dinitrophenyl (percentage cleaved 23% at NL and 77% at RK); Rattus norvegicus [Chow 2000]
- 2-aminobenzoyl-GGSLRKVGQ-ethylenediamine-2,4-dinitrophenyl + H2O -> 2-aminobenzoyl-GGS + LRKVGQ-ethylenediamine-2,4-dinitrophenyl (percentage cleaved 4% at SL and 96% at RK); Rattus norvegicus [Chow 2000]
- 2-aminobenzoyl-GGSLRKVGQ-ethylenediamine-2,4-dinitrophenyl + H2O -> 2-aminobenzoyl-GGSLR + KVGQ-ethylenediamine-2,4-dinitrophenyl (percentage cleaved 4% at SL and 96% at RK); Rattus norvegicus [Chow 2000]
- 2-aminobenzoyl-GGVLRKVGQ-ethylenediamine-2,4-dinitrophenyl + H2O -> 2-aminobenzoyl-GGV + LRKVGQ-ethylenediamine-2,4-dinitrophenyl (percentage cleaved 19% at VL and 81% at RK); Rattus norvegicus [Chow 2000]
- 2-aminobenzoyl-GGVLRKVGQ-ethylenediamine-2,4-dinitrophenyl + H2O -> 2-aminobenzoyl-GGVLR + KVGQ-ethylenediamine-2,4-dinitrophenyl (percentage cleaved 19% at VL and 81% at RK); Rattus norvegicus [Chow 2000]
- 2-aminobenzoyl-GGWLRKVGQ-ethylenediamine-2,4-dinitrophenyl + H2O -> 2-aminobenzoyl-GGW + LRKVGQ-ethylenediamine-2,4-dinitrophenyl (percentage cleaved 18% at WL and 82% at RK); Rattus norvegicus [Chow 2000]
- 2-aminobenzoyl-GGWLRKVGQ-ethylenediamine-2,4-dinitrophenyl + H2O -> 2-aminobenzoyl-GGWLR + KVGQ-ethylenediamine-2,4-dinitrophenyl (percentage cleaved 18% at WL and 82% at RK); Rattus norvegicus [Chow 2000]
- 2-aminobenzoyl-GGYLRKVGQ-ethylenediamine-2,4-dinitrophenyl + H2O -> 2-aminobenzoyl-GGY + LRKVGQ-ethylenediamine-2,4-dinitrophenyl (percentage cleaved 2% at YL and 98% at RK); Rattus norvegicus [Chow 2000]
- 2-aminobenzoyl-GGYLRKVGQ-ethylenediamine-2,4-dinitrophenyl + H2O -> 2-aminobenzoyl-GGYLR + KVGQ-ethylenediamine-2,4-dinitrophenyl (percentage cleaved 2% at YL and 98% at RK); Rattus norvegicus [Chow 2000]
- 2-aminobenzoyl-MISLMKRPPGFSPFRSSRI-NH2 + H2O -> desArg10 kallidin (KRPPGFSPF) + ? (kallidin model peptide, nardilysin does not release desArg10 kallidin from the physiological precursor low molecular weight kiniogen); Mus musculus [Chow 2003]
- 2-aminobenzoyl-MISLMKRPQ-ED(2,4-dinitrophenyl) + H2O -> ?; Mus musculus [Chow 2003]
- 2-aminobenzoyl-TPLVTLX1X2NAIIKQED(2,4-dinitrophenyl) + H2O -> ? (fluorogenic substrate based on beta-endorphin, nardilysin hydrolyzes peptides when X1-X2 are F-K, F-R, W-K, M-K,Y-K, or L-K, K-F is not hydrolyzed); Mus musculus [Chow 2003]
- [Ala17,Tyr20]-Somatostatin-28-(10-20)-NH2 + H2O -> Pro-Arg-Glu + Arg-Lys-Ala-Gly-Ala-Lys-Asn-Tyr-NH2 (derived from somatostatin-28, mimicking the peptide sequence around the dibasic (i.e. maturation) site); Rattus norvegicus [Chesneau 1994]
- [Ala17,Tyr20]-Somatostatin-28-(10-20)-NH2 + H2O -> Pro-Arg-Glu + Arg-Lys-Ala-Gly-Ala-Lys-Asn-Tyr-NH2 (i.e. Pro-Arg-Glu-Arg-Lys-Ala-Gly-Ala-Lys-Asn-Tyr-NH2); Rattus norvegicus [Chesneau 1994, Gluschankof 1987, Cohen 1995]
- [Ala17,Tyr20]-Somatostatin-28-(10-20)-NH2 + H2O -> Pro-Arg-Glu + Arg-Lys-Ala-Gly-Ala-Lys-Asn-Tyr-NH2 (i.e. desiodinated peptide I); Rattus norvegicus [Gomez 1985]
- [Ala17,Tyr20]-Somatostatin-28-(10-20)-NH2 + H2O -> Pro-Arg-Glu + Arg-Lys-Ala-Gly-Ala-Lys-Asn-Tyr-NH2 (i.e. model peptide I); Rattus norvegicus [Gluschankof 1987, Cohen 1995]
- [Arg0,Ala17]-somatostatin-28-(1-19)-NH2 + H2O -> ?; Rattus norvegicus [Chesneau 1994, Cohen 1995]
- Abz-GGFX(1)X(2)X(3)VGQ-EDDnp + H2O -> ? (X residues are varied); Mus musculus [Ma 2002]
- Abz-GGGFLRRVGQ-EDDnp + H2O -> ?; Homo sapiens [Borrmann 2011b]
- alpha-natriuretic factor ANF + H2O -> ?; Rattus norvegicus [Foulon 1997]
- alpha-neoendorphin + H2O -> ?; Homo sapiens [Bernstein 2007]
- alpha-Neoendorphin + H2O -> Tyr-Gly-Gly-Phe-Leu-Arg + Lys-Tyr-Pro-Leu (i.e. Tyr-Gly-Gly-Phe-Leu-Arg-Lys-Tyr-Pro-Leu, cleavage at Arg-Lys processing site); Rattus norvegicus [Chesneau 1994, Cohen 1995]
- ANF-(1-28) + H2O -> ? (i.e. atrial natriuretic factor, cleavage site: Arg+Arg); Rattus norvegicus [Chesneau 1994, Cohen 1995]
- beta-endorphin + H2O -> Tyr-Gly-Gly-Phe-Met-Thr-Ser-Glu-Lys-Ser-Gln-Thr-Pro-Leu-Val-Thr-Leu-Phe + Lys-Asn-Ala-Ile-Ile-Lys-Asn-Ala-Tyr-Lys-Lys-Gly-Gln + ?; Mus musculus [Chow 2003]
- Bovine adrenal medulla dodecapeptide + H2O -> Tyr-Gly-Gly-Phe-Met-Arg + Arg-Val-Gly-Arg-Pro-Glu; Rattus norvegicus [Chesneau 1994]
- Bovine adrenal medulla dodecapeptide + H2O -> Tyr-Gly-Gly-Phe-Met-Arg + Arg-Val-Gly-Arg-Pro-Glu (i.e. Tyr-Gly-Gly-Phe-Met-Arg-Arg-Val-Gly-Arg-Pro-Glu); Rattus norvegicus [Cohen 1995]
- calcitonin + H2O -> ?; Mus musculus [Chow 2003]
- dynorphin A + H2O -> ?; Rattus norvegicus, Homo sapiens [Foulon 1997, Bernstein 2007]
- dynorphin A + H2O -> Tyr-Gly-Gly-Phe-Leu-Arg + Arg-Ile-Arg-Pro-Lys-Leu-Lys-Trp-Asp-Asn-Gln-NH2 (i.e. Tyr-Gly-Gly-Phe-Leu-Arg-Arg-Ile-Arg-Pro-Lys-Leu-Lys-Trp-Asp-Asn-Gln-NH2); Rattus norvegicus [Chesneau 1994, Cohen 1995]
- dynorphin A-(1-10) + H2O -> Tyr-Gly-Gly-Phe-Leu-Arg + Arg-Ile-Arg-Pro (i.e. Tyr-Gly-Gly-Phe-Leu-Arg-Arg-Ile-Arg-Pro, cleavage site: Arg-Arg); Rattus norvegicus [Chesneau 1994, Cohen 1995]
- dynorphin A-(1-13) + H2O -> Tyr-Gly-Gly-Phe-Leu-Arg + Arg-Ile-Arg-Pro-Lys-Leu-Lys (i.e. Tyr-Gly-Gly-Phe-Leu-Arg-Arg-Ile-Arg-Pro-Lys-Leu-Lys, cleavage site: Arg-Arg); Rattus norvegicus [Chesneau 1994, Cohen 1995]
- dynorphin A-(1-9) + H2O -> Tyr-Gly-Gly-Phe-Leu-Arg + Arg-Ile-Arg (i.e. Tyr-Gly-Gly-Phe-Leu-Arg-Arg-Ile-Arg, cleavage site: Arg-Arg); Rattus norvegicus [Chesneau 1994, Cohen 1995]
- dynorphin B + H2O -> Tyr-Gly-Gly-Phe-Leu-Arg + Arg-Gln-Phe-Lys-Val-Val-Thr (i.e. Tyr-Gly-Gly-Phe-Leu-Arg-Arg-Gln-Phe-Lys-Val-Val-Thr); Rattus norvegicus [Chesneau 1994, Cohen 1995]
- dynorphin B13 + H2O -> ?; Mus musculus [Chow 2003]
- Glucagon + H2O -> ?; Homo sapiens [Bernstein 2007]
- glucagon + H2O -> miniglucagon + ? (product: miniglucagon, C-terminal glucagon fragment, resulted from cleavage at Arg17-Arg18); Mus musculus, Rattus norvegicus [Fontes 2005]
- N-(2-(N-methylamino)benzoyl)-GGFLRRVGK(2,4-dinitrophenyl)-NH2 + H2O -> ?; Homo sapiens [Hiraoka 2008]
- peptide I + H2O -> Pro-Arg-Glu-Arg-Lys + Ala-Gly-Ala-Lys-Asn-Tyr-NH2 (i.e. Pro-Arg-Glu-Arg-Lys-Ala-Gly-Ala-Lys-Asn125I-Tyr-NH2; product: i.e. peptide II); Rattus norvegicus [Gomez 1985]
- Peptide III + H2O -> Pro-Arg-Glu-Arg + Arg-Ala-Gly-Ala-Lys-Asn-Tyr-NH2 (i.e. Pro-Arg-Glu-Arg-Arg-Ala-Gly-Ala-Lys-Asn-Tyr-NH2); Rattus norvegicus [Gomez 1985]
- PRAME190-198 + H2O -> ? (nardilysin produces precursors of tumor-associated protein PRAME(190-198) by producing cleavage after Lys200, Arg201 and Lys202 but does not excise precisely at the C terminus (Lys198)); Homo sapiens [Kessler 2011]
- Preproneurotensin-(154-170) + H2O -> ? (cleavage site: prohormonal maturation site, Lys-Arg); Rattus norvegicus [Chesneau 1994, Cohen 1995]
- Preproneurotensin-(154-170) + H2O -> ? (not monobasic site); Rattus norvegicus [Chesneau 1994]
- Pro-Gln-Arg-Lys-Tyr-NH2 + H2O -> Pro-Gln + Arg-Lys-Tyr-NH2; Rattus norvegicus [Gluschankof 1987]
- Pro-Glu-Arg-Arg-Tyr-NH2 + H2O -> Pro-Glu + Arg-Arg-Tyr-NH2; Rattus norvegicus [Gluschankof 1987]
- Pro-Gly-Arg-Lys-Tyr-NH2 + H2O -> Pro-Gly + Arg-Lys-Tyr-NH2; Rattus norvegicus [Gluschankof 1987]
- Somatostatin-14 + H2O -> ?; Mus musculus [Chow 2003]
- somatostatin-28 + H2O -> ?; Rattus norvegicus, Homo sapiens [Foulon 1997, Bernstein 2007]
- Somatostatin-28 + H2O -> Somatostatin-28-(13-28) + somatostatin-28-(1-12); Rattus norvegicus [Cohen 1988]
- Somatostatin-28 + H2O -> Somatostatin-28-(13-28) + somatostatin-28-(1-12) (cleavage on amino side of Arg-Lys doublet); Rattus norvegicus [Gluschankof 1987]
- Somatostatin-28 + H2O -> Somatostatin-28-(13-28) + somatostatin-28-(1-12) (cleavage site: Glu12-+-Arg13-Lys14, the term -+- depicts the point of cleavage); Rattus norvegicus [Gomez 1985, Gluschankof 1987]
- Somatostatin-28 + H2O -> Somatostatin-28-(13-28) + somatostatin-28-(1-12) (cleavage site: Xaa-+-Arg-Lys, the term -+- depicts the point of cleavage); Rattus norvegicus [Chesneau 1994]
- Somatostatin-28 + H2O -> Somatostatin-28-(13-28) + somatostatin-28-(1-12) (i.e. octacosapeptide); Rattus norvegicus [Gomez 1985, Gluschankof 1987]

References:
[Chesneau 1994] Chesneau, V.; Pierotti, A.R.; Barre, N.; Creminon, C.; Tougard, C.; Cohen, P. Isolation and characterization of a dibasic selective metalloendopeptidase from rat testes that cleaves at the amino terminus of arginine residues (1994), J. Biol. Chem., 269, 2056-2061.
[Gomez 1985] Gomez, S.; Gluschankof, P.; Morel, A.; Cohen, P. The somatostatin-28 convertase of rat brain cortex is associated with secretory granule membranes (1985), J. Biol. Chem., 260, 10541-10545.
[Gluschankof 1987] Gluschankof, P.; Gomez, S.; Morel, A.; Cohen, P. Enzymes that process somatostatin precursors. A novel endoprotease that cleaves before the arginine-lysine doublet is involved in somatostatin-28 convertase activity of rat brain cortex (1987), J. Biol. Chem., 262, 9615-9620.
[Pierotti 1994] Pierotti, A.R.; Prat, A.; Chesneau, V.; Gaudoux, F.; Leseney, A.M.; Foulon, T.; Cohen, P. N-Arginine dibasic convertase, a metalloendopeptidase as a prototype of a class of processing enzymes (1994), Proc. Natl. Acad. Sci. USA, 91, 6078-6082.
[Cohen 1995] Cohen, P.; Pierotti, A.R.; Chesneau, V.; Foulon, T.; Prat, A. N-arginine dibasic convertase (1995), Methods Enzymol., 248, 703-716.
[Cohen 1988] Cohen, P.; Clamagirand, C.; Gluschankof, P.; Gomez, S.; Creminon, C.; Plevrakis, I.; Clavreul, C.; Fahy, C.; Boussetta, H.; et al. Somatostatin-28 and pro-ocytocin/neurophysin convertases: basic pair selective endoproteases involved in pro-hormone processing in the rat brain cortex and bovine corpus luteum (1988), Biochimie, 70, 17-23.
[Foulon 1997] Foulon, T.; Cadel, S.; Prat, A.; Chesneau, V.; Hospital, V.; Segretain, D.; Cohen, P. NRD convertase and aminopeptidase B: two processing metallopeptidases with a selectivity for basic residues (1997), Ann. Endocrinol. (Paris), 58, 357-364.
[Csuhai 1999] Csuhai, E.; Juliano, M.A.; Juliano, L.; Hersh, L.B. Kinetic analysis of spermine binding to NRD convertase (1999), Arch. Biochem. Biophys., 362, 291-300.
[Ma 2002] Ma, Z.; Chow, K.M.; Csuhai, E.; Hersh, L.B. The use of proteolysis to study the structure of nardilysin (2002), Arch. Biochem. Biophys., 401, 198-204.
[Chow 2003] Chow, K.M.; Oakley, O.; Goodman, J.; Ma, Z.; Juliano, M.A.; Juliano, L.; Hersh, L.B. Nardilysin cleaves peptides at monobasic sites (2003), Biochemistry, 42, 2239-2244.
[Chow 2000] Chow, K.M.; Csuhai, E.; Juliano, M.A.; St Pyrek, J.; Juliano, L.; Hersh, L.B. Studies on the subsite specificity of rat nardilysin (N-arginine dibasic convertase) (2000), J. Biol. Chem., 275, 19545-19551.
[Ma 2005] Ma, Z.; Wang, X.; Hockman, S.; Snow, E.C.; Hersh, L.B. Subcellular localization of nardilysin during mouse oocyte maturation (2005), Arch. Biochem. Biophys., 434, 187-194.
[Chow 2005] Chow, K.M.; Ma, Z.; Cai, J.; Pierce, W.M.; Hersh, L.B. Nardilysin facilitates complex formation between mitochondrial malate dehydrogenase and citrate synthase (2005), Biochim. Biophys. Acta, 1723, 292-301.
[Fontes 2005] Fontes, G.; Lajoix, A.D.; Bergeron, F.; Cadel, S.; Prat, A.; Foulon, T.; Gross, R.; Dalle, S.; Le-Nguyen, D.; Tribillac, F.; Bataille, D. Miniglucagon (MG)-generating endopeptidase, which processes glucagon into MG, is composed of N-arginine dibasic convertase and aminopeptidase B (2005), Endocrinology, 146, 702-712.
[Nishi 2006] Nishi, E.; Hiraoka, Y.; Yoshida, K.; Okawa, K.; Kita, T. Nardilysin enhances ectodomain shedding of heparin-binding epidermal growth factor-like growth factor through activation of tumor necrosis factor-alpha-converting enzyme (2006), J. Biol. Chem., 281, 31164-31172.
[Stricker 2006] Stricker, R.; Chow, K.M.; Walther, D.; Hanck, T.; Hersh, L.B.; Reiser, G. Interaction of the brain-specific protein p42IP4/centaurin-alpha1 with the peptidase nardilysin is regulated by the cognate ligands of p42IP4, PtdIns(3,4,5)P3 and Ins(1,3,4,5)P4, with stereospecificity (2006), J. Neurochem., 98, 343-354.
[Hiraoka 2008] Hiraoka, Y.; Yoshida, K.; Ohno, M.; Matsuoka, T.; Kita, T.; Nishi, E. Ectodomain shedding of TNF-alpha is enhanced by nardilysin via activation of ADAM proteases (2008), Biochem. Biophys. Res. Commun., 370, 154-158.
[Bernstein 2007] Bernstein, H.; Stricker, R.; Dobrowolny, H.; Truebner, K.; Bogerts, B.; Reiser, G. Histochemical evidence for wide expression of the metalloendopeptidase nardilysin in human brain neurons (2007), Neuroscience, 146, 1513-1523.
[Bernstein 2009] Bernstein, H.G.; Stricker, R.; Lendeckel, U.; Bertram, I.; Dobrowolny, H.; Steiner, J.; Bogerts, B.; Reiser, G. Reduced neuronal co-localisation of nardilysin and the putative alpha-secretases ADAM10 and ADAM17 in Alzheimers disease and Down syndrome brains (2009), Age (Dordr. ), 31, 11-25.
[Korovkina 2009] Korovkina, V.P.; Stamnes, S.J.; Brainard, A.M.; England, S.K. Nardilysin convertase regulates the function of the maxi-K channel isoform mK44 in human myometrium (2009), Am. J. Physiol. Cell Physiol., 296, C433-C440.
[Ohno 2009] Ohno, M.; Hiraoka, Y.; Matsuoka, T.; Tomimoto, H.; Takao, K.; Miyakawa, T.; Oshima, N.; Kiyonari, H.; Kimura, T.; Kita, T.; Nishi, E. Nardilysin regulates axonal maturation and myelination in the central and peripheral nervous system (2009), Nat. Neurosci., 12, 1506-1513.
[Kessler 2011] Kessler, J.H.; Khan, S.; Seifert, U.; Le Gall, S.; Chow, K.M.; Paschen, A.; Bres-Vloemans, S.A.; de Ru, A.; van Montfoort, N.; Franken, K.L.; Benckhuijsen, W.E.; Brooks, J.M.; van Hall, T.; Ray, K.; Mulder, A.; Doxiadis, I.I.; van Swieten, P.F.; Overkleeft, H.S.; Prat, A.; Tomkinson, B.; Neefjes, J.; Klo, K.l.o.e. Antigen processing by nardilysin and thimet oligopeptidase generates cytotoxic T cell epitopes (2011), Nat. Immunol., 12, 45-53.
[Borrmann 2011a] Borrmann, C.; Stricker, R.; Reiser, G. Tubulin potentiates the interaction of the metalloendopeptidase nardilysin with the neuronal scaffold protein p42IP4/centaurin-alpha1 (ADAP1) (2011), Cell Tissue Res., 346, 89-98.
[Li 2012] Li, J.; Chu, M.; Wang, S.; Chan, D.; Qi, S.; Wu, M.; Zhou, Z.; Li, J.; Nishi, E.; Qin, J.; Wong, J. Identification and Characteriation of Nardilysin as a Novel Dimethyl H3K4 Binding Protein Involved in Transcriptional Regulation (2012), J. Biol. Chem., 287, 10089-10098.
[Borrmann 2011b] Borrmann, C.; Stricker, R.; Reiser, G. Retinoic acid-induced upregulation of the metalloendopeptidase nardilysin is accelerated by co-expression of the brain-specific protein p42(IP4) (centaurin alpha1; ADAP1) in neuroblastoma cells (2011), Neurochem. Int., 59, 936-944.
[Bernstein 2013] Bernstein, H.; Stricker, R.; Dobrowolny, H.; Steiner, J.; Bogerts, B.; Trübner, K.; Reiser, G. Nardilysin in human brain diseases: both friend and foe (2013), Amino Acids, 45, 269-278.
[Kanda 2012] Kanda, K.; Komekado, H.; Sawabu, T.; Ishizu, S.; Nakanishi, Y.; Nakatsuji, M.; Akitake-Kawano, R.; Ohno, M.; Hiraoka, Y.; Kawada, M.; Kawada, K.; Sakai, Y.; Matsumoto, K.; Kunichika, M.; Kimura, T.; Seno, H.; Nishi, E.; Chiba, T. Nardilysin and ADAM proteases promote gastric cancer cell growth by activating intrinsic cytokine signalling via enhanced ectodomain shedding of TNF-alpha (2012), EMBO Mol. Med., 4, 396-411.
[Hiraoka 2014] Hiraoka, Y.; Matsuoka, T.; Ohno, M.; Nakamura, K.; Saijo, S.; Matsumura, S.; Nishi, K.; Sakamoto, J.; Chen, P.; Inoue, K.; Fushiki, T.; Kita, T.; Kimura, T.; Nishi, E. Critical roles of nardilysin in the maintenance of body temperature homoeostasis (2014), Nat. Commun., 5, 3224.
[Ohno 2014] Ohno, M.; Hiraoka, Y.; Lichtenthaler, S.; Nishi, K.; Saijo, S.; Matsuoka, T.; Tomimoto, H.; Araki, W.; Takahashi, R.; Kita, T.; Kimura, T.; Nishi, E. Nardilysin prevents amyloid plaque formation by enhancing alpha-secretase activity in an Alzheimers disease mouse model (2014), Neurobiol. Aging, 35, 213-222.
[BRENDA reference 752627] BRENDA reference 752627 
[Yoh 2019] Yoh, T.; Hatano, E.; Kasai, Y.; Fuji, H.; Nishi, K.; Toriguchi, K.; Sueoka, H.; Ohno, M.; Seo, S.; Iwaisako, K.; Taura, K.; Yamaguchi, R.; Kurokawa, M.; Fujimoto, J.; Kimura, T.; Uemoto, S.; Nishi, E. Serum nardilysin, a surrogate marker for epithelial-mesenchymal transition, predicts prognosis of intrahepatic cholangiocarcinoma after surgical resection (2019), Clin. Cancer Res., 25, 619-628 .
[Chen 2019] Chen, F.H.; Wang, Y.; Jiang, Y.X.; Zhang, G.H.; Wang, Z.M.; Yang, H. Clinical determination of serum nardilysin levels in predicting 30-day mortality among adults with malignant cerebral infarction (2019), Clin. Chim. Acta, 494, 8-13 .
[Nishi 2016] Nishi, K.; Sato, Y.; Ohno, M.; Hiraoka, Y.; Saijo, S.; Sakamoto, J.; Chen, P.M.; Morita, Y.; Matsuda, S.; Iwasaki, K.; Sugizaki, K.; Harada, N.; Mukumoto, Y.; Kiyonari, H.; Furuyama, K.; Kawaguchi, Y.; Uemoto, S.; Kita, T.; Inagaki, N.; Kimura, T.; Nishi, E. Nardilysin is required for maintaining pancreatic beta-cell function (2016), Diabetes, 65, 3015-3027 .
[Ikuta 2019] Ikuta, K.; Fukuda, A.; Ogawa, S.; Masuo, K.; Goto, N.; Hiramatsu, Y.; Tsuda, M.; Kimura, Y.; Matsumoto, Y.; Kimura, Y.; Maruno, T.; Kanda, K.; Nishi, K.; Takaori, K.; Uemoto, S.; Takaishi, S.; Chiba, T.; Nishi, E.; Seno, H. Nardilysin inhibits pancreatitis and suppresses pancreatic ductal adenocarcinoma initiation in mice (2019), Gut, 68, 882-892 .
[Kanda 2018] Kanda, K.; Sakamoto, J.; Matsumoto, Y.; Ikuta, K.; Goto, N.; Morita, Y.; Ohno, M.; Nishi, K.; Eto, K.; Kimura, Y.; Nakanishi, Y.; Ikegami, K.; Yoshikawa, T.; Fukuda, A.; Kawada, K.; Sakai, Y.; Ito, A.; Yoshida, M.; Kimura, T.; Chiba, T.; Nishi, E.; Seno, H. Nardilysin controls intestinal tumorigenesis through HDAC1/p53-dependent transcriptional regulation (2018), JCI Insight, 3, 91316 .
[Kimura 2017] Kimura, Y.; Ikuta, K.; Kimura, T.; Chiba, T.; Oshima, H.; Oshima, M.; Nishi, E.; Seno, H. Nardilysin regulates inflammation, metaplasia, and tumors in murine stomach (2017), Sci. Rep., 7, 43052 .